Pathway figure: Schematic model of the regulation of the Nrf2 signaling pathway
Paper: Therapeutic Potential of Salviae Miltiorrhizae Radix et Rhizoma against Human Diseases Based on Activation of Nrf2-Mediated Antioxidant Defense System: Bioactive Constituents and Mechanism of Action. Guo-Hui Li, et al. Oxid Med Cell Longev. 2018;2018:7309073. PMC6040253, F1
Candidate Homo sapiens genes, from OCR of the figure and alias matching: CUL3, RBX1, MAF, KEAP1, NQO1

Caption: Schematic model of the regulation of the Nrf2 signaling pathway. Under basal conditions, Nrf2 undergoes Keap1-mediated ubiquitylation and 26S proteasome-mediated degradation. In response to oxidants, toxicants, or Nrf2 inducers, Nrf2 is released from Keap1, translocates into the nucleus, and activates the transcription of ARE-mediated protective genes.
